Reaction: beta-alanine = quinolinate
Not balanced or not checked.
Compounds:
- beta-alanine (MNXM144; chebi:57966), C3H7NO2, charge 0, SMILES [NH3+]CCC(=O)[O-]
- quinolinate (MNXM555; chebi:29959), C7H3NO4, charge -2, SMILES O=C([O-])C1=CC=CN=C1C(=O)[O-]

The same reaction in each source database:
- KEGG: beta-Alanine <=> Quinolinate
- ModelSEED: beta-Alanine = Quinolinate

Names: R00915

Source identifiers: KEGG R00915, ModelSEED rxn00664
MetaNetX MNXR106748
